4 reactions in ModelSEED biochemistry, ordered through shared intermediates.

1. H2O + kappa-Carrageenan <=> 3,6-anhydro-alpha-D-galactopyranosyl-(1->3)-4-O-sulfo-D-galactose + neocarratetraose 4-O-disulfate
  kappa-carrageenan 4-beta-D-glycanohydrolase (configuration-retaining), rxn18000; EC 3.2.1.83
2. H2O + neocarratetraose 4-O-disulfate <=> Sulfate + H+ + neocarratetraose 4-O-sulfate
  glycosulfatase, rxn22904; EC 3.1.6.-
3. H2O + neocarratetraose 4-O-sulfate <=> 3,6-anhydro-alpha-D-galactopyranosyl-(1->3)-4-O-sulfo-D-galactose + neocarrabiose
  neo-carratetraose 4-O-monosulfate beta-hydrolase, rxn22903; EC 3.2.1.-
4. H2O + 3,6-anhydro-alpha-D-galactopyranosyl-(1->3)-4-O-sulfo-D-galactose => Sulfate + H+ + neocarrabiose
  RXN-12439.c, rxn22907; EC 3.1.6.-

Name of this MetaCyc pathway: κ-carrageenan degradation
Classes: Carrageenan Degradation; Polysaccharide Degradation; Polymeric Compound Degradation; Carbohydrate Degradation; Degradation/Utilization/Assimilation